Reaction: L-asparagine + 2 L-phenylalanine = Phenylalanyl-Phenylalaninyl-Asparagine + 2 H2O
Mass and charge balanced.

The same reaction in each source database:
- BiGG: L-Asparagine + 2 L-Phenylalanine = 2 H2O H2O + Phenylalanyl-Phenylalaninyl-Asparagine
- VMH: 2 Water + Phenylalanyl-Phenylalaninyl-Asparagine => L-asparagine + 2 L-phenylalanine

Names: Metabolism (Formation/Degradation) of PhePheAsn

Source identifiers: BiGG PHEPHEASNr, VMH PHEPHEASNr
MetaNetX MNXR160658
